UMP biosynthesis via de novo pathway in Shigella flexneri

Class: Pyrimidine metabolism

Sub-pathway: (S)-dihydroorotate from bicarbonate
Step 1 of 3: Carbamoyl phosphate synthase large chain, gene carB (SF0030), UniProt P63738, EC 6.3.4.16, 6.3.5.5
  hydrogencarbonate + L-glutamine + 2 ATP + H2O = carbamoyl phosphate + L-glutamate + 2 ADP + phosphate + 2 H(+) [RHEA:18633]
  hydrogencarbonate + NH4(+) + 2 ATP = carbamoyl phosphate + 2 ADP + phosphate + 2 H(+) [RHEA:18029]
  Cofactors: Mg(2+), Mn(2+)
  Evidence for the pathway: by sequence model
Step 2 of 3: Aspartate carbamoyltransferase catalytic subunit, gene pyrB (SF4245), UniProt P0A789, EC 2.1.3.2
  carbamoyl phosphate + L-aspartate = N-carbamoyl-L-aspartate + phosphate + H(+) [RHEA:20013]
  Function: Catalyzes the condensation of carbamoyl phosphate and aspartate to form carbamoyl aspartate and inorganic phosphate, the committed step in the de novo pyrimidine nucleotide biosynthesis pathway.
  Evidence for the pathway: by sequence model
Step 3 of 3: Dihydroorotase, gene pyrC (SF1068), UniProt Q83RT8, EC 3.5.2.3
  (S)-dihydroorotate + H2O = N-carbamoyl-L-aspartate + H(+) [RHEA:24296]
  Cofactors: Zn(2+)
  Function: Catalyzes the reversible cyclization of carbamoyl aspartate to dihydroorotate.
  Evidence for the pathway: by sequence model

Sub-pathway: orotate from (S)-dihydroorotate (quinone route)
Step 1 of 1: Dihydroorotate dehydrogenase (quinone), gene pyrD (SF0946), UniProt Q83RX6, EC 1.3.5.2
  (S)-dihydroorotate + a quinone = orotate + a quinol [RHEA:30187]
  Cofactors: FMN
  Location: Cell membrane; Peripheral membrane protein
  Evidence for the pathway: by sequence model

Sub-pathway: UMP from orotate
Step 1 of 2: Orotate phosphoribosyltransferase, gene pyrE (SF3681), UniProt Q83J15, EC 2.4.2.10
  orotidine 5'-phosphate + diphosphate = orotate + 5-phospho-alpha-D-ribose 1-diphosphate [RHEA:10380]
  Cofactors: Mg(2+)
  Evidence for the pathway: by sequence model
Step 2 of 2: Orotidine 5'-phosphate decarboxylase, gene pyrF (SF1285), UniProt Q83RM1, EC 4.1.1.23
  orotidine 5'-phosphate + H(+) = UMP + CO2 [RHEA:11596]
  Function: Catalyzes the decarboxylation of orotidine 5'-monophosphate (OMP) to uridine 5'-monophosphate (UMP).
  Evidence for the pathway: by sequence model
